Complex: CTNNB1-TCF4 complex
Species: Homo sapiens
Database: CORUM
Functions: DNA-templated transcription
Cell line: human cancer cells (HCT116 cells; SW480 cells; LNCaP cells; PC3 cells; MCF7 cells)
Purification: coimmunoprecipitation; far western blotting; chromatin immunoprecipitation assay
Reference: PMID 15782138

Subunits (2):
- TCF4 (transcription factor 4): Transcription factor 4
- CTNNB1 (catenin beta 1): Catenin beta-1
